# RBM43 protein (gene RBM43, UniProt A6H711, BMDBP01661)

Organism: Bos taurus
Type: enzyme
General function: Involved in nucleic acid binding

## Associated metabolites
trans-Aconitic acid